# Alpha-catulin (gene CTNNAL1, UniProt Q9UBT7, HMDBP11501, locus 9q31.2); also called ACRP, Alpha-catenin-related protein, Catenin alpha-like protein 1

Organism: Homo sapiens
Location: Cell membrane; Cytoplasm; Peripheral membrane protein; cytoskeleton
General function: Involved in structural molecule activity
Specific function: May modulate the Rho pathway signaling by providing a scaffold for the Lbc Rho guanine nucleotide exchange factor (ARHGEF1)
Domains: Vinculin (PF01044)

## Associated metabolites
Guanosine triphosphate; Guanosine diphosphate; Guanosine monophosphate

## Gene Ontology
Component: actin cytoskeleton; cytoskeleton; intracellular non-membrane-bounded organelle; non-membrane-bounded organelle; organelle
Function: binding; cadherin binding; cell adhesion molecule binding; structural molecule activity; protein binding
Process: cellular process; cell adhesion

## References
PMID 15489334, PMID 18669648, PMID 15164053, PMID 17974005, PMID 19534553, PMID 19054851, PMID 12270917, PMID 9806841, PMID 10542337